# SSTR2-SSTR5 complex

Organism: Homo sapiens
Source: CORUM
Cell line: LNCaP cells
Purification: coimmunoprecipitation
Reference: PMID 20876239

Subunits (2):
- SSTR2 (somatostatin receptor 2): Somatostatin receptor type 2
- SSTR5 (somatostatin receptor 5): Somatostatin receptor type 5

Functions: G protein-coupled receptor signaling pathway; somatostatin signaling pathway
